# Son of sevenless homolog 2 (gene SOS2, UniProt Q07890, HMDBP08581, locus 14q21); also called SOS-2

Organism: Homo sapiens
Location: Cytoplasmic
General function: Involved in Rho guanyl-nucleotide exchange factor activity
Specific function: Promotes the exchange of Ras-bound GDP by GTP
Domains: PH (PF00169), RasGEF (PF00617), RasGEF_N (PF00618), RhoGEF (PF00621), Histone (PF00125)

## Associated metabolites
Guanosine triphosphate

## Gene Ontology
Component: cell part; intracellular
Function: rho guanyl-nucleotide exchange factor activity; ras guanyl-nucleotide exchange factor activity; small gtpase regulator activity; guanyl-nucleotide exchange factor activity; gtpase regulator activity; nucleoside-triphosphatase regulator activity; enzyme regulator activity; dna binding; nucleic acid binding; binding
Process: small gtpase mediated signal transduction; regulation of rho protein signal transduction; regulation of ras protein signal transduction; regulation of small gtpase mediated signal transduction; regulation of signal transduction; regulation of cell communication; signal transduction; intracellular signal transduction; biological regulation; regulation of biological process; regulation of cellular process

## References
PMID 15489334, PMID 8493579